Organism: Homo sapiens

Receptors in cell-cell communication lists:
ADRA1A (Alpha-1A adrenergic receptor): listed by CellPhoneDB v5; Signaling by Adrenaline; ligand-receptor
ADRA1B (Alpha-1B adrenergic receptor): listed by CellPhoneDB v5; Signaling by Adrenaline; ligand-receptor
ADRA1D (Alpha-1D adrenergic receptor): listed by CellPhoneDB v5; Signaling by Adrenaline; ligand-receptor
ADRA2A (Alpha-2A adrenergic receptor): listed by CellPhoneDB v5; Signaling by Adrenaline; ligand-receptor
ADRA2B (Alpha-2B adrenergic receptor): listed by CellPhoneDB v5; Signaling by Adrenaline; ligand-receptor
ADRA2C (Alpha-2C adrenergic receptor): listed by CellPhoneDB v5; Signaling by Adrenaline; ligand-receptor
ADRB1 (Beta-1 adrenergic receptor): listed by CellPhoneDB v5; Signaling by Adrenaline; ligand-receptor
ADRB2 (Beta-2 adrenergic receptor): listed by CellPhoneDB v5; Signaling by Adrenaline; ligand-receptor
ADRB3 (Beta-3 adrenergic receptor): listed by CellPhoneDB v5; Signaling by Adrenaline; ligand-receptor

Ligand: Adrenaline (made or released through PNMT+SLC18A2)